Acetaldehyde
Rattus norvegicus, Comparative Toxicogenomics Database, MeSH D000079

Acetaldehyde results in increased expression of mRNA:
- Ccnd1, Cdk4 (PMID 14636436)
- Fos, Jun (PMID 12065697)
- Col1a1 (PMID 10733585)
- Col2a1 (PMID 14722113)
- Fn1 (PMID 7945571)
- G6pd (PMID 8123704)
- Gclc (PMID 11439094)
- Il6 (PMID 17952619)
- Plau (PMID 10513995)
- Pomc (PMID 7704432)
- Tgfb1 (PMID 17650227)
- Tgfbr2 (PMID 12223100)

Acetaldehyde results in increased expression of protein:
- Mmp2, Timp2 (PMID 12524413)
- Nfkbib, Rela (PMID 14722113)
- Fn1 (PMID 14724836)
- Fos (PMID 11860963)
- Plau (PMID 15452360)
- Pomc (PMID 7704432)
- Srebf1 (PMID 12036955)

Acetaldehyde results in decreased expression of protein:
- Aldh2, Bmp2 (PMID 28017615)
- Eef2 (PMID 16469450)
- Nfkbia (PMID 17952619)

Acetaldehyde results in increased activity of protein:
- Mapk8, Mapk9 (PMID 10733585)
- G6pd (PMID 8123704)

Acetaldehyde results in decreased activity of protein:
- Mtr (PMID 9590515)
- Ppara (PMID 11022051)

Acetaldehyde affects the expression of mRNA:
- Il6 (PMID 12419648)

Acetaldehyde results in increased degradation of protein:
- Nfkbia (PMID 17952619)

Acetaldehyde affects the activity of protein:
- Plau (PMID 10513995)

Interactions in context:
- Acetaldehyde promotes the reaction [glyceryl 2-arachidonate results in increased expression of ACTA2 mRNA] (PMID 21863215)
- ALDH1A1 protein results in increased oxidation of Acetaldehyde (PMID 10998257)
- ALDH1A7 protein results in increased oxidation of Acetaldehyde (PMID 10998257)
- ALDH2 protein results in increased metabolism of Acetaldehyde (PMID 11535626, 15629893, 16131845)
- N-(1,3-benzodioxol-5-ylmethyl)-2,6-dichlorobenzamide inhibits the reaction [Acetaldehyde results in decreased expression of ALDH2 protein] (PMID 28017615)
- [N-Methyl-3,4-methylenedioxyamphetamine results in decreased activity of ALDH2 protein] which results in increased abundance of Acetaldehyde (PMID 19446252)
- ALDH5A1 protein results in increased metabolism of Acetaldehyde (PMID 18926807)
- N-(1,3-benzodioxol-5-ylmethyl)-2,6-dichlorobenzamide inhibits the reaction [Acetaldehyde results in decreased expression of BMP2 protein] (PMID 28017615)
- 2-(2-amino-3-methoxyphenyl)-4H-1-benzopyran-4-one inhibits the reaction [Acetaldehyde results in increased expression of CCND1 mRNA] (PMID 14636436, 18234639)
- 2-(2-amino-3-methoxyphenyl)-4H-1-benzopyran-4-one inhibits the reaction [Acetaldehyde results in increased expression of CDK4 mRNA] (PMID 14636436, 18234639)
- Acetaldehyde promotes the reaction [CEBPB protein binds to COL1A1 promoter] (PMID 10871045)
- [Acetaldehyde promotes the reaction [CEBPB protein binds to COL1A1 promoter]] which results in increased expression of COL1A1 mRNA (PMID 10871045)
- Acetaldehyde promotes the reaction [Dronabinol results in increased expression of CNR1 mRNA] (PMID 21863215)
- Acetaldehyde promotes the reaction [glyceryl 2-arachidonate results in increased expression of CNR1 mRNA] (PMID 21863215)
- 4-hydroxymercuribenzoate inhibits the reaction [Acetaldehyde results in increased expression of COL1A1 mRNA] (PMID 12223100)
- IL6 protein affects the reaction [Acetaldehyde results in increased expression of COL1A1 mRNA] (PMID 17952619)
- IL6 protein promotes the reaction [Acetaldehyde results in increased expression of COL1A1 mRNA] (PMID 12419648, 17952619)
- KLF9 protein promotes the reaction [Acetaldehyde results in increased expression of COL1A1 mRNA] (PMID 10733585)
- Pentoxifylline inhibits the reaction [Acetaldehyde results in increased expression of COL1A1 mRNA] (PMID 12419648, 17952619)
- SB 203580 inhibits the reaction [Acetaldehyde results in increased expression of COL1A1 mRNA] (PMID 12065697)
- TGFB1 protein promotes the reaction [Acetaldehyde results in increased expression of COL1A1 mRNA] (PMID 12223100)
- TGFBR2 protein promotes the reaction [Acetaldehyde results in increased expression of COL1A1 mRNA] (PMID 12223100)
- Tosylphenylalanyl Chloromethyl Ketone inhibits the reaction [Acetaldehyde results in increased expression of COL1A1 mRNA] (PMID 17952619)
- Acetaldehyde promotes the reaction [RELA protein binds to COL2A1 promoter] (PMID 14722113)
- [CYP2E1 protein results in increased metabolism of Ethanol] which results in increased chemical synthesis of Acetaldehyde (PMID 7562599)
- phenethyl isothiocyanate inhibits the reaction [[CYP2E1 protein results in increased metabolism of Ethanol] which results in increased chemical synthesis of Acetaldehyde] (PMID 7562599)
- 1-(5-Isoquinolinesulfonyl)-2-Methylpiperazine inhibits the reaction [Acetaldehyde results in increased expression of FN1 mRNA] (PMID 7945571)
- 4-hydroxymercuribenzoate inhibits the reaction [Acetaldehyde results in increased expression of FN1 mRNA] (PMID 8151099)
- Pyridoxal Phosphate inhibits the reaction [Acetaldehyde results in increased expression of FN1 mRNA] (PMID 8151099)
- Staurosporine inhibits the reaction [Acetaldehyde results in increased expression of FN1 mRNA] (PMID 7945571)
- 1-(5-Isoquinolinesulfonyl)-2-Methylpiperazine inhibits the reaction [Acetaldehyde results in increased expression of FOS mRNA] (PMID 7945571)
- [Acetaldehyde co-treated with Cyanamide] results in increased expression of FOS protein (PMID 26298003)
- Acetaldehyde promotes the reaction [Cyanamide results in increased expression of FOS protein] (PMID 26298003)
- Acetaldehyde promotes the reaction [Nicotine results in increased expression of FOS mRNA] (PMID 17287824)
- candesartan inhibits the reaction [[Acetaldehyde co-treated with Cyanamide] results in increased expression of FOS protein] (PMID 26298003)
- candesartan inhibits the reaction [Acetaldehyde promotes the reaction [Cyanamide results in increased expression of FOS protein]] (PMID 26298003)
- Staurosporine inhibits the reaction [Acetaldehyde results in increased expression of FOS mRNA] (PMID 7945571)
- Acetaldehyde promotes the reaction [Pentoxifylline results in decreased expression of IL6 mRNA] (PMID 12419648)
- Pentoxifylline inhibits the reaction [Acetaldehyde results in increased expression of IL6 mRNA] (PMID 17952619)
- Tosylphenylalanyl Chloromethyl Ketone inhibits the reaction [Acetaldehyde results in increased expression of IL6 mRNA] (PMID 17952619)
- 1-(5-Isoquinolinesulfonyl)-2-Methylpiperazine inhibits the reaction [Acetaldehyde results in increased expression of JUN mRNA] (PMID 7945571)
- JUN protein promotes the reaction [Acetaldehyde results in increased expression of TGFBR2 mRNA] (PMID 12223100)
- Staurosporine inhibits the reaction [Acetaldehyde results in increased expression of JUN mRNA] (PMID 7945571)
- Acetaldehyde results in increased expression of and results in increased activity of KLF9 protein (PMID 10733585)
- KLF9 protein promotes the reaction [Acetaldehyde results in increased expression of TGFBR2 mRNA] (PMID 12223100)
- Acetaldehyde results in increased phosphorylation of and results in increased activity of MAPK1 protein (PMID 12065697)
- Acetylcysteine inhibits the reaction [Acetaldehyde results in increased phosphorylation of and results in increased activity of MAPK1 protein] (PMID 12065697)
- Acetaldehyde results in increased phosphorylation of and results in increased activity of MAPK3 protein (PMID 12065697)
- Acetylcysteine inhibits the reaction [Acetaldehyde results in increased phosphorylation of and results in increased activity of MAPK3 protein] (PMID 12065697)
- Acetaldehyde results in increased activity of [NFKB1 protein binds to RELA protein] (PMID 17952619)
- Pentoxifylline inhibits the reaction [Acetaldehyde results in increased activity of [NFKB1 protein binds to RELA protein]] (PMID 17952619)
- Tosylphenylalanyl Chloromethyl Ketone inhibits the reaction [Acetaldehyde results in increased activity of [NFKB1 protein binds to RELA protein]] (PMID 17952619)
- Acetaldehyde results in increased expression of and results in increased phosphorylation of and results in increased activity of NFKBIA protein (PMID 14722113)
- Pentoxifylline inhibits the reaction [Acetaldehyde results in decreased expression of NFKBIA protein] (PMID 17952619)
- Pentoxifylline inhibits the reaction [Acetaldehyde results in increased degradation of NFKBIA protein] (PMID 17952619)
- Tosylphenylalanyl Chloromethyl Ketone inhibits the reaction [Acetaldehyde results in increased degradation of NFKBIA protein] (PMID 17952619)
- TGFB1 protein inhibits the reaction [Acetaldehyde results in increased expression of PLAU protein] (PMID 15452360)
- [Acetaldehyde co-treated with Cyanamide] results in increased activity of REN protein (PMID 26298003)
- 2-(2-amino-3-methoxyphenyl)-4H-1-benzopyran-4-one inhibits the reaction [Acetaldehyde results in increased expression of TGFB1 mRNA] (PMID 17650227, 18234639)
- Acetaldehyde results in increased secretion of and results in increased activity of TGFB1 protein (PMID 12223100)

Effects on cell and tissue processes:
- Acetaldehyde results in decreased alkaline phosphatase activity, in Skull, Osteoblasts, Cells, Cultured (PMID 28017615)
- N-(1,3-benzodioxol-5-ylmethyl)-2,6-dichlorobenzamide inhibits the reaction [Acetaldehyde results in decreased alkaline phosphatase activity], in Skull, Osteoblasts, Cells, Cultured (PMID 28017615)
- Acetaldehyde results in increased detection of oxidative stress, in Osteoblasts, Cells, Cultured (PMID 28017615)
- N-(1,3-benzodioxol-5-ylmethyl)-2,6-dichlorobenzamide inhibits the reaction [Acetaldehyde results in increased detection of oxidative stress], in Osteoblasts, Cells, Cultured (PMID 28017615)
- Acetaldehyde results in decreased glutathione biosynthetic process, in Osteoblasts, Cells, Cultured (PMID 28017615)
- N-(1,3-benzodioxol-5-ylmethyl)-2,6-dichlorobenzamide inhibits the reaction [Acetaldehyde results in decreased glutathione biosynthetic process], in Osteoblasts, Cells, Cultured (PMID 28017615)
- Acetaldehyde results in increased lipid catabolic process, in Osteoblasts, Cells, Cultured (PMID 28017615)
- N-(1,3-benzodioxol-5-ylmethyl)-2,6-dichlorobenzamide inhibits the reaction [Acetaldehyde results in increased lipid catabolic process], in Osteoblasts, Cells, Cultured (PMID 28017615)
- Acetaldehyde results in decreased osteoblast differentiation, in Osteoblasts, Cells, Cultured (PMID 28017615)
- Acetaldehyde results in increased protein modification process, in Liver, Cell Line, Tumor (PMID 28119953)
- Acetaldehyde results in increased vasoconstriction, in Carotid Arteries (PMID 2727987)
